A compound

Properties
  Formula: C24H42O4
  Exact mass: 394.3083
  Mol weight: 394.59

Reactions
  3'-Phosphoadenylyl sulfate + this compound <=> Adenosine 3',5'-bisphosphate + Petromyzonol 24-sulfate (R07797, EC 2.8.2.31)

Classification
  Lipids > ST  Sterol lipids > ST04 Bile acids and derivatives > ST0401 C24 bile acids, alcohols, and derivatives

This compound is Petromyzonol.
KEGG compound C16258
Also called: 5alpha-Cholan-3alpha,7alpha,12alpha,24-tetrol

Cross-references
  PubChem: 47205566
  ChEBI: 50108
  LIPIDMAPS: LMST04010301
  NIKKAJI: J2.032.403A
